Reaction: (2,4-dichlorophenoxy)acetate (MNXM5364) + 2 e(-) (MNXM861) = (4-chlorophenoxy)acetic acid (MNXM6521) + chloride (MNXM735978)
Not balanced or not checked.
Compounds:
- (2,4-dichlorophenoxy)acetate (MNXM5364; chebi:19351), C8H5Cl2O3, charge -1, SMILES O=C([O-])COC1=C(Cl)C=C(Cl)C=C1
- e(-) (MNXM861; chebi:10545)
- (4-chlorophenoxy)acetic acid (MNXM6521; chebi:1808), C8H7ClO3, charge 0, SMILES O=C(O)COC1=CC=C(Cl)C=C1
- chloride (MNXM735978; chebi:17996), Cl, charge -1, SMILES [Cl-]

The same reaction in each source database:
- KEGG: 2,4-Dichlorophenoxyacetate + H+ + 2 e- <=> 4-Chlorophenoxyacetate + Cl-
- ModelSEED: H+ + 2,4-D + 2 e- = Cl- + 4-CPA

Names: R05505
EC numbers: 1.97.1.-
Source identifiers: KEGG R05505, ModelSEED rxn06927
MetaNetX MNXR109641
